Pathway: glycolysis
Organism: Erythrobacter litoralis (strain HTCC2594)

Class: Carbohydrate degradation

Sub-pathway: D-glyceraldehyde 3-phosphate and glycerone phosphate from D-glucose
Step 2 of 4: Glucose-6-phosphate isomerase, gene pgi (ELI_04850), UniProt Q2NB79, EC 5.3.1.9
  alpha-D-glucose 6-phosphate = beta-D-fructose 6-phosphate [RHEA:11816]
  Location: Cytoplasm
  Evidence for the pathway: by sequence model

Sub-pathway: pyruvate from D-glyceraldehyde 3-phosphate
Step 3 of 5: 2,3-bisphosphoglycerate-dependent phosphoglycerate mutase, gene gpmA (ELI_13585), UniProt Q2N682, EC 5.4.2.11
  (2R)-2-phosphoglycerate = (2R)-3-phosphoglycerate [RHEA:15901]
  Function: Catalyzes the interconversion of 2-phosphoglycerate and 3-phosphoglycerate.
  Evidence for the pathway: by sequence model
Step 4 of 5: Enolase, gene eno (ELI_05740), UniProt Q2NAQ1, EC 4.2.1.11
  (2R)-2-phosphoglycerate = phosphoenolpyruvate + H2O [RHEA:10164]
  Cofactors: Mg(2+)
  Location: Cytoplasm. Secreted. Cell surface
  Evidence for the pathway: by sequence model
